Regulon: PurR regulon
Organism: Escherichia coli str. K-12 substr. MG1655
Source: RegPrecise 3
Regulator type: Transcription factor
Regulation mode: repressor
Size: 42 genes in 28 operons
Method: comparative genomics reconstruction; positions are relative to the first gene's start codon
Biological process: Purine metabolism
Effector: Hypoxanthine; Guanine
Regulator family: LacI
Regulator locus tag: b1658
Regulog: PurR - Enterobacteriales

Regulated operons:
- purH-purD. Site: GCGCAAACGTTTTCGT at -123 (score 5.8). Genes: purH (b4006): phosphoribosylaminoimidazolecarboxamide formyltransferase / IMP cyclohydrolase; purD (b4005): phosphoribosylamine--glycine ligase.
- xanP. Sites: TGGCAAACGTTTGCTT at -68 (score 4.8); GCGCAACCGGTTGCGC at 30 (score 4.9). Genes: xanP (b3654): xanthine/uracil permease, NCS2 family.
- cvpA-purF-ubiX. Site: ACGCAAACGTTTTCTT at -72 (score 5.9). Genes: cvpA (b2313): membrane protein required for colicin V production; purF (b2312): amidophosphoribosyltransferase; ubiX (b2311): 3-octaprenyl-4-hydroxybenzoate decarboxylase.
- purB. Site: ACGCAATCGGTTACCT at 184 (score 5.3). Genes: purB (b1131): adenylosuccinate lyase.
- purE-purK. Site: ACGCAACCGTTTTCCT at -87 (score 5.5). Genes: purE (b0523): phosphoribosylaminoimidazole carboxylase catalytic subunit; purK (b0522): phosphoribosylaminoimidazole carboxylase ATPase subunit.
- purM-purN. Site: TCGCAAACGTTTGCTT at -79 (score 5.1). Genes: purM (b2499): phosphoribosylformylglycinamidine cyclo-ligase; purN (b2500): phosphoribosylglycinamide formyltransferase 1.
- ydiJ-ydiI. Site: ACGCAAACGATTTACT at -224 (score 4.9). Genes: ydiJ (b1687): predicted FAD-linked oxidoreductase; ydiI (b1686): thioesterase superfamily protein.
- purA. Site: AAGCAAACGGTGATTT at -22 (score 4.8). Genes: purA (b4177): adenylosuccinate synthetase.
- purT. Site: ACGCAAACGTTTTCGT at -53 (score 6). Genes: purT (b1849): phosphoribosylglycinamide formyltransferase 2.
- purL. Site: ACGCAAACGGTTTCGT at -92 (score 5.9). Genes: purL (b2557): phosphoribosylformylglycinamidine synthase.
- guaB-guaA. Site: ATGCAATCGGTTACGC at -69 (score 5.2). Genes: guaB (b2508): inosine-5'-monophosphate dehydrogenase; guaA (b2507): GMP synthase.
- pyrL-pyrB-pyrI. Site: AATAAACCGTTTGCGC at -92 (score 3.7). Genes: pyrL (b4246): pyrBI operon leader peptide; pyrB (b4245): aspartate carbamoyltransferase catalytic subunit; pyrI (b4244): aspartate carbamoyltransferase, regulatory subunit.
- purC. Site: ACGCAAACGTGTGCGT at -169 (score 5). Genes: purC (b2476): phosphoribosylaminoimidazole-succinocarboxamidesynthase.
- yhhQ. Site: AGGTTAACGATTGCGT at -159 (score 3.7). Genes: yhhQ (b3471): conserved inner membrane protein.
- carA-carB. Site: GCGCAAGCGTTTTCCA at -236 (score 4.9). Genes: carA (b0032): carbamoyl-phosphate synthase small subunit; carB (b0033): carbamoyl-phosphate synthase large subunit.
- serA. Site: ACGCAAACGTTCATAT at -95 (score 4.5). Genes: serA (b2913): D-3-phosphoglycerate dehydrogenase.
- pyrD. Site: CGGAAAACGTTTGCGT at -102 (score 4.2). Genes: pyrD (b0945): dihydroorotate dehydrogenase.
- glnB. Site: ATGCAAACGATTTCAA at -83 (score 4.7). Genes: glnB (b2553): nitrogen regulatory protein P-II.
- pyrC. Site: AGGAAAACGTTTCCGC at -67 (score 4.3). Genes: pyrC (b1062): dihydroorotase.
- codB-codA. Site: ACGAAAACGATTGCTT at -82 (score 4.6). Genes: codB (b0336): cytosine permease; codA (b0337): cytosine deaminase.
- glyA. Site: AGGTAATCGTTTGCGT at -134 (score 4.5). Genes: glyA (b2551): serine/glycine hydroxymethyltransferase.
- prs. Site: AAGAAAACGTTTTCGC at -358 (score 5). Genes: prs (b1207): ribose-phosphate pyrophosphokinase.
- tsx. Site: ACGCAATCGATTACGT at -154 (score 5.6). Genes: tsx (b0411): nucleoside-specific channel-forming protein.
- purR. Sites: AGGCAAACGTTTACCT at -60 (score 5.4); GAGCAAACGTTTCCAC at 28 (score 4.4). Genes: purR (b1658): purine nucleotide synthesis repressor.
- purP. Sites: AGTTTAACGTTTTCGT at -147 (score 3.7); ACGCAATCGTTGCCGT at -115 (score 4.9). Genes: purP (b3714): high affinity adenine permease.
- yjcD. Sites: ACGATAACGTTTGCGC at -272 (score 4.1); AGCTAAACGTTTGCTT at -130 (score 3.9). Genes: yjcD (b4064): putative xanthine/uracil permease.
- speA-speB. Sites: AAACAAGAGTTTTCTC at -208 (score 4); AAGAAACCGGTTGCGC at -134 (score 4.2). Genes: speA (b2938): Biosynthetic arginine decarboxylase (EC 4.1.1.19); speB (b2937): Agmatinase (EC 3.5.3.11).
- gcvT-gcvH-gcvP. Site: AAGAGAACGATTGCGT at -106 (score 3.8). Genes: gcvT (b2905): Glycine cleavage system, aminomethyltransferase (EC 2.1.2.10); gcvH (b2904): Glycine cleavage system, aminomethyl moiety carrier protein; gcvP (b2903): Glycine cleavage system, glycine decarboxylating dehydrogenase (EC 1.4.4.2).
